Pathway: L-leucine biosynthesis
Organism: Rhodopseudomonas palustris (strain HaA2)

Class: Amino-acid biosynthesis

Sub-pathway: L-leucine from 3-methyl-2-oxobutanoate
Step 1 of 4: 2-isopropylmalate synthase, gene leuA (RPB_3330), UniProt Q2IUT4, EC 2.3.3.13
  3-methyl-2-oxobutanoate + acetyl-CoA + H2O = (2S)-2-isopropylmalate + CoA + H(+) [RHEA:21524]
  Cofactors: Mn(2+)
  Location: Cytoplasm
  Function: Catalyzes the condensation of the acetyl group of acetyl-CoA with 3-methyl-2-oxobutanoate (2-ketoisovalerate) to form 3-carboxy-3-hydroxy-4-methylpentanoate (2-isopropylmalate).
  Evidence for the pathway: by sequence model
Step 2 of 4: 3-isopropylmalate dehydratase large subunit, gene leuC (RPB_0348), UniProt Q2J3A1, EC 4.2.1.33
  (2R,3S)-3-isopropylmalate = (2S)-2-isopropylmalate [RHEA:32287]
  Cofactors: [4Fe-4S] cluster
  Evidence for the pathway: by sequence model
Step 2 of 4: 3-isopropylmalate dehydratase small subunit, gene leuD (RPB_0342), UniProt Q2J3A7, EC 4.2.1.33
  (2R,3S)-3-isopropylmalate = (2S)-2-isopropylmalate [RHEA:32287]
  Function: Catalyzes the isomerization between 2-isopropylmalate and 3-isopropylmalate, via the formation of 2-isopropylmaleate.
  Evidence for the pathway: by sequence model
Step 3 of 4: 3-isopropylmalate dehydrogenase, gene leuB (RPB_0335), UniProt Q2J3B4, EC 1.1.1.85
  (2R,3S)-3-isopropylmalate + NAD(+) = 4-methyl-2-oxopentanoate + CO2 + NADH [RHEA:32271]
  Cofactors: Mg(2+), Mn(2+)
  Location: Cytoplasm
  Evidence for the pathway: by sequence model
